Organism: Homo sapiens
Source: DisGeNet, disease

Members (7):
ABCB1, IFNA2, IFNG, OPRM1, POMC, TNF, TNFRSF10A

Category: Nausea